Plausible reaction pathway of decomposition of maltose and generation of products using PtCl/TiO2 photocatalyst under light irradiation
Photocatalytic syntheses and evaluation of biological activities of rare disaccharides, 3-O-α-d-glucopyranosyl-d-arabinose. Sho Usuki, et al. Sci Rep. 2025;15(NA). PMC12215579, F5

Plausible reaction pathway of decomposition of maltose and generation of products using PtCl/TiO2 photocatalyst under light irradiation. The α-anomeric forms are drawn at all reducing ends of sugars
